Curated chemical-gene interactions, Comparative Toxicogenomics Database
Organism: Mus musculus

The compound results in decreased expression of mRNA:
- Aacs, Abat, Actl6b, Adamtsl3, Adora1, Alg10, Amotl1, Ankrd34a, Arl4d, Arsb, Atp8a1, Babam1, Bag6, Bcat1, Bckdk, Bcl9, Bend3, Bin3, Brd4, Camkk1, Ca5b, Castor2, Ccdc187, Ccdc92b, Ccsap, Cdc42ep1, Cdk16, Cers4, Cnnm3, Cog1, Coro1b, Cotl1, Cry1, Cry2, Dag1, Dcun1d4, Depdc1b, Dhrs11, Dolpp1, Dusp5, Dyrk1b, Ece1, Eif4ebp2, Epn3, Faap24, Fam120a, Fbrs, Fbxo31, Fkbp8, Foxj2, Foxp4, Galnt10, Gas2l1, Gata4, Gdpd5, Gga1, Ghdc, Git1, Gnat2, Gpr146, Gpr161, Gpr85, Gramd4, Guca1a, H2-M10.3, H2-T10, Hacd2, Hck, Hddc2, Heatr6, Heyl, Hk1, Hoxb3, Hoxc10, Hs6st1, Hsf1, Hsf4, Hspb7, Igfbp3, Iigp1, Inpp5j, Iqch, Irf2bp1, Irf2bp2, Itfg2, Itga2b, Jdp2, Katna1, Kcnh1, Kcnh2, Kcnj12, Kcnj9, Kctd17, Kdelr1, Kirrel3, Klhl3, Krt13, Ldb1, Limk1, Lipg, Lmcd1, Lpar5, Lrrc3b, Lrrc61, Lrrc73, Map2k4, Map3k15, Map6, Mdc1, Mdk, Mea1, Med12l, Mef2d, Mesp1, Midn, Mtmr12, Mvb12b, Myh14, Myh8, Mylk3, Natd1, mt-Nd6, Nek11, Nfic, Notch4, Nptx1, Nr1h2, Ntn1, Osbpl6, Palm3, Pcdhga1, Pcif1, Pcnt, Pde3b, Pde6a, Peli1, Penk, Per1, Phf2, Phlda1, Phldb3, Phlpp2, Pim3, Pkdcc, Plagl1, Plcd1, Pnpla3, Poldip2, Polr2a, Ppp6r2 (PMID 22078008)
- Prg4, Prob1, Prox1, Prr7, Prrc2a, Prrc2b, Prss23, Psmc2, Pura, Pxn, R3hdm4, Rassf7, Rbpms2, Rela, Rexo1, Rgma, Rgp1, Rnf113a2, Rnf126, Rnpepl1, Rorc, Samd4b, Scaf1, Scn5a, Scn9a, Sf1, Sh3bp4, Sik1, Ski, Slc41a1, Slc6a2, Slc7a1, Snap29, Sp2, Spock2, Spry1, Srebf2, Srrm2, Ssbp3, St6galnac4, Stk38l, Stmn1, Synpo2l, Tal2, Tbrg4, Tceal8, Tcf7l1, Tfe3, Thap2, Thnsl2, Tmem127, Tmem131, Tppp3, Trabd2b, Ift54, Traf3ip2, Trib1, Trim3, Tsc22d4, Tst, Ubap2l, Ubp1, Uck2, Unc5cl, Vamp2, Wbp2, Xirp1, Xpr1, Zbtb21, Zbtb7c, Zc3hav1l, Zcchc14, Zdhhc3, Zfp358, Zfp362, Zfp42 (PMID 22078008)
- Apod, Arg2, Asl, Bcl2l11, Cd80, Cd86, Cdkn1a, Cdkn1c, Crat, Crygb, Dsp, Egfr, Erbb3, Gk, Hsd11b1, Igf1r, Il1rl2, Kcnj16, Kcnk1, Kdelr3, Mttp, Nipal1, Paqr3, Pdgfra, Plaur, Ppargc1a, Slc2a1, Slc38a4, Tmprss2, Tor3a, Usp54 (PMID 19001666)

The compound results in increased expression of mRNA:
- Acot12, Acsf2, Aga, Ahr, Aldh1a3, Alg6, Amy1, Apmap, Arc, Aspn, Bik, Bmi1, Brwd1, Catsper1, Ccdc138, Ccdc39, Ccdc60, Cdcp2, Chmp5, Chrnb3, Cnih4, Cnot8, Coa7, Comp, Cul5, Cyp20a1, Decr2, Dhrs7, Dnaja1, Dop1a, Dynlt3, Eif2ak4, Emilin1, Eny2, Erlin1, Exosc8, Fam76b, Fbp2, Fbxo30, Foxb2, G0s2, Gfod2, Gigyf1, Gmfb, Gnb4, Grifin, Grik3, Grk4, Gstm4, Gtf2b, Gtf2h2, Gucy1a2, H2ac15, Hdac2, Heatr9, Hes2, Hmgcs2, Hsd3b7, Htr6, Iffo2, Ing4, Itgb3, Itih3, Itm2a, Kcna5, Krt75, Las1l, Lgals4, Lix1, Lrrc26, Lrrc46, Lsm6, Luc7l, Magt1, Mapre1, Mcts2, Med31, Micos13, Mplkip, Mrps14, Ms4a2, Mtr, Myo7a, N4bp2, Ndufc1, Neb, Nsmce1, Or8g17, Paqr5, Parp14, Pdia4, Plbd1, Plekhh1, Pls3, Ppp3r1, Psmd14, Ptp4a2, Rapgef3, Rasgrp2, Rbm4, Rcn3, Rida, Rras2, Scarna17, Scd4, Scg5, Sds, Serpinb5, Six4, Slc22a3, Slc45a2, Spon2, Srbd1, Srrm3, Stat2, Stau2, Stk36, Tacr3, Taf1a, Thoc2, Tiprl, Tmem190, Tmem260, Tmem69, Topbp1, Tph1, Trim25, Trpv5, Tspan6, Unc93a, Urod, Vps13a, Wdfy2, Yy2, Zfp239, Zfp819, Zfp97 (PMID 22078008)
- Acaa2, Acadl, Acadm, Acads, Acadvl, Acly, Acox1, Acsl3, Adora1, Adra1a, Akr1c6, Anxa2, Atp1a3, Ccnd2, Ccng1, Cdk5, Cdkn2b, Cetn2, Cfd, Cox8b, Cpt1b, Cpt2, Crat, Cxcl9, Cyb5b, Cyp2b10, Cyp2b9, Cyp2c55, Cyp2c70, Dglucy, E2f3, Echs1, Eci2, Ehhadh, Ephx2, Fabp5, Fads1, Fads2, Fasn, Fdft1, Fdps, Fgf2, G6pd2, G6pdx, Gale, Galk1, Gbe1, Gnpat, Gsta3, Gstm3, Hadhb, Hmgcs1, Hsd3b2, Hsd3b3, Idi1, Il18, Insig1, Irs3, Itga7, Ldhd, Ldlr, Lep, Lrpap1, Lss, Mgll, Mmd, Ndufa10, Ndufb4, Ndufs1, Ndufs7, Nfil3, Nol3, Nsdhl, Nudt12, Nudt7, Paox, Paqr4, Paqr7, Paqr9, Pdhb, Pdhx, Pdk1, Pecr, Pemt, Pex11a, Pgm1, Phkb, Pla2g2e, Pmvk, Ppara, Ptger3, Sc5d, Scarb1, Scd2, Shpk, Slc22a1, Slc67a1, Slc25a1, Slc25a10, Slc25a17, Slc2a12, Slc36a2, Sorl1, Srebf1, Taldo1, Tfr2, Tfrc, Tshr (PMID 19001666)

The compound affects the expression of mRNA:
- Atp7b, Brd8dc, Hcn1 (PMID 22078008)

The compound results in increased expression of protein:
- Rbp4 (PMID 19001666)

The compound results in increased activity of protein:
- Srebf1 (PMID 19001666)

Interactions in context:
- [Sodium Glutamate co-treated with the compound] results in decreased expression of ABCA8A mRNA (PMID 19001666)
- [Sodium Glutamate co-treated with the compound] results in increased expression of ACADL mRNA (PMID 19001666)
- [Sodium Glutamate co-treated with the compound] results in increased expression of ACADS mRNA (PMID 19001666)
- [Sodium Glutamate co-treated with the compound] results in increased expression of ACLY mRNA (PMID 19001666)
- [the compound co-treated with Sodium Glutamate] results in increased expression of ACSF2 mRNA (PMID 22078008)
- [Sodium Glutamate co-treated with the compound] results in increased expression of ACSL3 mRNA (PMID 19001666)
- [Sodium Glutamate co-treated with the compound] results in increased expression of ADORA1 mRNA (PMID 19001666)
- [Sodium Glutamate co-treated with the compound] results in increased expression of ADRA1A mRNA (PMID 19001666)
- [the compound co-treated with Sodium Glutamate] results in increased expression of ALG6 mRNA (PMID 22078008)
- [the compound co-treated with Sodium Glutamate] results in increased expression of AMY1 mRNA (PMID 22078008)
- [the compound co-treated with Sodium Glutamate] results in increased expression of APMAP mRNA (PMID 22078008)
- [Sodium Glutamate co-treated with the compound] results in decreased expression of APOD mRNA (PMID 19001666)
- [the compound co-treated with Sodium Glutamate] results in increased expression of ARC mRNA (PMID 22078008)
- [Sodium Glutamate co-treated with the compound] results in increased expression of ATP1A3 mRNA (PMID 19001666)
- [the compound co-treated with Sodium Glutamate] results in increased expression of BCCIP mRNA (PMID 22078008)
- [Sodium Glutamate co-treated with the compound] results in decreased expression of BCL2L11 mRNA (PMID 19001666)
- [the compound co-treated with Sodium Glutamate] results in increased expression of BIN3 mRNA (PMID 22078008)
- [the compound co-treated with Sodium Glutamate] results in increased expression of BMI1 mRNA (PMID 22078008)
- [the compound co-treated with Sodium Glutamate] results in increased expression of CCL9 mRNA (PMID 22078008)
- [Sodium Glutamate co-treated with the compound] results in increased expression of CCND2 mRNA (PMID 19001666)
- [Sodium Glutamate co-treated with the compound] results in increased expression of CCNG1 mRNA (PMID 19001666)
- [Sodium Glutamate co-treated with the compound] results in decreased expression of CD80 mRNA (PMID 19001666)
- [Sodium Glutamate co-treated with the compound] results in decreased expression of CD86 mRNA (PMID 19001666)
- [Sodium Glutamate co-treated with the compound] results in increased expression of CDK5 mRNA (PMID 19001666)
- [Sodium Glutamate co-treated with the compound] affects the expression of CDKN1A mRNA (PMID 19001666)
- [Sodium Glutamate co-treated with the compound] results in decreased expression of CDKN1C mRNA (PMID 19001666)
- [Sodium Glutamate co-treated with the compound] results in increased expression of CDKN2B mRNA (PMID 19001666)
- [the compound co-treated with Sodium Glutamate] results in increased expression of CEP76 mRNA (PMID 22078008)
- [Sodium Glutamate co-treated with the compound] results in increased expression of CFD mRNA (PMID 19001666)
- [the compound co-treated with Sodium Glutamate] results in increased expression of CHMP5 mRNA (PMID 22078008)
- [Sodium Glutamate co-treated with the compound] results in increased expression of CHST1 mRNA (PMID 19001666)
- [the compound co-treated with Sodium Glutamate] results in increased expression of CIAO2A mRNA (PMID 22078008)
- [Sodium Glutamate co-treated with the compound] results in increased expression of CIART mRNA (PMID 19001666)
- [Sodium Glutamate co-treated with the compound] results in increased expression of CIDEA mRNA (PMID 19001666)
- [Sodium Glutamate co-treated with the compound] results in increased expression of CIDEC mRNA (PMID 19001666)
- [Sodium Glutamate co-treated with the compound] results in increased expression of CLSTN3 mRNA (PMID 19001666)
- [the compound co-treated with Sodium Glutamate] results in increased expression of CNIH4 mRNA (PMID 22078008)
- [the compound co-treated with Sodium Glutamate] results in increased expression of COMP mRNA (PMID 22078008)
- [the compound co-treated with Sodium Glutamate] results in increased expression of COPS3 mRNA (PMID 22078008)
- [the compound co-treated with Sodium Glutamate] results in increased expression of COQ10B mRNA (PMID 22078008)
- [Sodium Glutamate co-treated with the compound] results in increased expression of COX8B mRNA (PMID 19001666)
- [Sodium Glutamate co-treated with the compound] results in increased expression of CPT1B mRNA (PMID 19001666)
- [Sodium Glutamate co-treated with the compound] results in increased expression of CPT2 mRNA (PMID 19001666)
- [Sodium Glutamate co-treated with the compound] results in increased expression of CRAT mRNA (PMID 19001666)
- [the compound co-treated with Sodium Glutamate] results in increased expression of CRELD2 mRNA (PMID 22078008)
- [Sodium Glutamate co-treated with the compound] results in increased expression of CXCL9 mRNA (PMID 19001666)
- [Sodium Glutamate co-treated with the compound] results in increased expression of CYB5B mRNA (PMID 19001666)
- [Sodium Glutamate co-treated with the compound] results in increased expression of CYP2B10 mRNA (PMID 19001666)
- [Sodium Glutamate co-treated with the compound] results in increased expression of CYP2B9 mRNA (PMID 19001666)
- [Sodium Glutamate co-treated with the compound] results in decreased expression of CYP2C70 mRNA (PMID 19001666)
- [Sodium Glutamate co-treated with the compound] results in increased expression of DEFB1 mRNA (PMID 19001666)
- [the compound co-treated with Sodium Glutamate] results in increased expression of DEPDC1B mRNA (PMID 22078008)
- [Sodium Glutamate co-treated with the compound] results in increased expression of DGLUCY mRNA (PMID 19001666)
- [the compound co-treated with Sodium Glutamate] results in increased expression of DNAJA1 mRNA (PMID 22078008)
- [Sodium Glutamate co-treated with the compound] results in decreased expression of DSP mRNA (PMID 19001666)
- [the compound co-treated with Sodium Glutamate] results in increased expression of DYNLT3 mRNA (PMID 22078008)
- [Sodium Glutamate co-treated with the compound] results in increased expression of E2F3 mRNA (PMID 19001666)
- [Sodium Glutamate co-treated with the compound] results in decreased expression of EGFR mRNA (PMID 19001666)
- [Sodium Glutamate co-treated with the compound] results in increased expression of EHHADH mRNA (PMID 19001666)
- [the compound co-treated with Sodium Glutamate] results in increased expression of EIF2AK4 mRNA (PMID 22078008)
- [the compound co-treated with Sodium Glutamate] results in increased expression of EMP1 mRNA (PMID 22078008)
- [Sodium Glutamate co-treated with the compound] results in decreased expression of ERBB3 mRNA (PMID 19001666)
- [the compound co-treated with Sodium Glutamate] results in increased expression of ERLIN1 mRNA (PMID 22078008)
- [the compound co-treated with Sodium Glutamate] results in increased expression of EXOSC8 mRNA (PMID 22078008)
- [the compound co-treated with Sodium Glutamate] results in decreased expression of EZH1 mRNA (PMID 22078008)
- [Sodium Glutamate co-treated with the compound] results in increased expression of FABP5 mRNA (PMID 19001666)
- [Sodium Glutamate co-treated with the compound] results in increased expression of FADS1 mRNA (PMID 19001666)
- [Sodium Glutamate co-treated with the compound] results in increased expression of FASN mRNA (PMID 19001666)
- [Sodium Glutamate co-treated with the compound] results in increased expression of FDPS mRNA (PMID 19001666)
- [Sodium Glutamate co-treated with the compound] results in increased expression of FGF2 mRNA (PMID 19001666)
- [Sodium Glutamate co-treated with the compound] results in increased expression of FGF21 mRNA (PMID 19001666)
- [Sodium Glutamate co-treated with the compound] results in increased expression of FGF8 mRNA (PMID 19001666)
- [Sodium Glutamate co-treated with the compound] results in increased expression of FMO2 mRNA (PMID 19001666)
- [the compound co-treated with Sodium Glutamate] results in increased expression of FXYD6 mRNA (PMID 22078008)
- [Sodium Glutamate co-treated with the compound] results in increased expression of G6PD2 mRNA (PMID 19001666)
- [Sodium Glutamate co-treated with the compound] results in increased expression of G6PDX mRNA (PMID 19001666)
- [Sodium Glutamate co-treated with the compound] results in increased expression of GALE mRNA (PMID 19001666)
- [Sodium Glutamate co-treated with the compound] results in increased expression of GALK1 mRNA (PMID 19001666)
- [Sodium Glutamate co-treated with the compound] results in increased expression of GBE1 mRNA (PMID 19001666)
- [the compound co-treated with Sodium Glutamate] results in increased expression of GIGYF1 mRNA (PMID 22078008)
- [Sodium Glutamate co-treated with the compound] results in decreased expression of GK mRNA (PMID 19001666)
- [the compound co-treated with Sodium Glutamate] results in increased expression of GMFB mRNA (PMID 22078008)
- [Sodium Glutamate co-treated with the compound] results in increased expression of GNPAT mRNA (PMID 19001666)
- [Sodium Glutamate co-treated with the compound] results in increased expression of GPAT3 mRNA (PMID 19001666)
- [the compound co-treated with Sodium Glutamate] results in increased expression of GSTM4 mRNA (PMID 22078008)
- [the compound co-treated with Sodium Glutamate] results in increased expression of GTF2B mRNA (PMID 22078008)
- [the compound co-treated with Sodium Glutamate] results in decreased expression of H1F4 mRNA (PMID 22078008)
- [the compound co-treated with Sodium Glutamate] results in increased expression of H2AC15 mRNA (PMID 22078008)
- [the compound co-treated with Sodium Glutamate] results in increased expression of HCN1 mRNA (PMID 22078008)
- [the compound co-treated with Sodium Glutamate] results in increased expression of HES2 mRNA (PMID 22078008)
- [Sodium Glutamate co-treated with the compound] results in decreased expression of HSD11B1 mRNA (PMID 19001666)
- [Sodium Glutamate co-treated with the compound] results in decreased expression of HSD3B2 mRNA (PMID 19001666)
- [Sodium Glutamate co-treated with the compound] results in increased expression of IDI1 mRNA (PMID 19001666)
- [Sodium Glutamate co-treated with the compound] results in decreased expression of IGF1R mRNA (PMID 19001666)
- [Sodium Glutamate co-treated with the compound] results in decreased expression of IL1RL2 mRNA (PMID 19001666)
- [the compound co-treated with Sodium Glutamate] results in increased expression of ING4 mRNA (PMID 22078008)
- [the compound co-treated with Sodium Glutamate] results in increased expression of INO80E mRNA (PMID 22078008)
- [Sodium Glutamate co-treated with the compound] results in increased expression of IRS3 mRNA (PMID 19001666)
- [the compound co-treated with Sodium Glutamate] results in decreased expression of ITGA2B mRNA (PMID 22078008)
- [Sodium Glutamate co-treated with the compound] results in increased expression of ITGA7 mRNA (PMID 19001666)
- [the compound co-treated with Sodium Glutamate] results in increased expression of ITM2A mRNA (PMID 22078008)
- [the compound co-treated with Sodium Glutamate] results in increased expression of KCNH1 mRNA (PMID 22078008)
- [Sodium Glutamate co-treated with the compound] results in decreased expression of KCNJ16 mRNA (PMID 19001666)
- [Sodium Glutamate co-treated with the compound] results in decreased expression of KCNK1 mRNA (PMID 19001666)
- [Sodium Glutamate co-treated with the compound] results in decreased expression of KDELR3 mRNA (PMID 19001666)
- [Sodium Glutamate co-treated with the compound] results in increased expression of LDHD mRNA (PMID 19001666)
- [Sodium Glutamate co-treated with the compound] results in increased expression of LDLR mRNA (PMID 19001666)
- [Sodium Glutamate co-treated with the compound] results in increased expression of LEP mRNA (PMID 19001666)
- [the compound co-treated with Sodium Glutamate] results in increased expression of LEP protein (PMID 19001666)
- [Sodium Glutamate co-treated with the compound] results in increased expression of LRPAP1 mRNA (PMID 19001666)
- [the compound co-treated with Sodium Glutamate] results in increased expression of MAGT1 mRNA (PMID 22078008)
- [the compound co-treated with Sodium Glutamate] results in decreased expression of MAP3K15 mRNA (PMID 22078008)
- [the compound co-treated with Sodium Glutamate] results in increased expression of MED31 mRNA (PMID 22078008)
- [Sodium Glutamate co-treated with the compound] results in increased expression of MGLL mRNA (PMID 19001666)
- [the compound co-treated with Sodium Glutamate] results in increased expression of MICOS13 mRNA (PMID 22078008)
- [Sodium Glutamate co-treated with the compound] results in increased expression of MMD mRNA (PMID 19001666)
- [the compound co-treated with Sodium Glutamate] results in increased expression of MRPL35 mRNA (PMID 22078008)
- [the compound co-treated with Sodium Glutamate] results in increased expression of MRPS14 mRNA (PMID 22078008)
- [the compound co-treated with Sodium Glutamate] results in increased expression of MYO7A mRNA (PMID 22078008)
- [Sodium Glutamate co-treated with the compound] results in increased expression of NDUFA10 mRNA (PMID 19001666)
- [Sodium Glutamate co-treated with the compound] results in increased expression of NDUFB4 mRNA (PMID 19001666)
- [the compound co-treated with Sodium Glutamate] results in increased expression of NDUFC1 mRNA (PMID 22078008)
- [Sodium Glutamate co-treated with the compound] results in increased expression of NDUFS7 mRNA (PMID 19001666)
- [the compound co-treated with Sodium Glutamate] results in increased expression of NFYA mRNA (PMID 22078008)
- [Sodium Glutamate co-treated with the compound] results in increased expression of NOL3 mRNA (PMID 19001666)
- [the compound co-treated with Sodium Glutamate] results in increased expression of NPTX1 mRNA (PMID 22078008)
- [Sodium Glutamate co-treated with the compound] results in decreased expression of NR0B2 mRNA (PMID 19001666)
- [the compound co-treated with Sodium Glutamate] results in increased expression of NR4A2 mRNA (PMID 22078008)
- [the compound co-treated with Sodium Glutamate] results in increased expression of NSMCE1 mRNA (PMID 22078008)
- [Sodium Glutamate co-treated with the compound] results in increased expression of NUDT7 mRNA (PMID 19001666)
- [Sodium Glutamate co-treated with the compound] results in increased expression of PAQR4 mRNA (PMID 19001666)
- [Sodium Glutamate co-treated with the compound] results in increased expression of PAQR7 mRNA (PMID 19001666)
- [Sodium Glutamate co-treated with the compound] results in increased expression of PAQR9 mRNA (PMID 19001666)
- [the compound co-treated with Sodium Glutamate] results in increased expression of PDE3B mRNA (PMID 22078008)
- [the compound co-treated with Sodium Glutamate] results in decreased expression of PDE6A mRNA (PMID 22078008)
- [Sodium Glutamate co-treated with the compound] results in decreased expression of PDGFRA mRNA (PMID 19001666)
- [the compound co-treated with Sodium Glutamate] results in increased expression of PDIA4 mRNA (PMID 22078008)
- [Sodium Glutamate co-treated with the compound] results in increased expression of PDK1 mRNA (PMID 19001666)
- [Sodium Glutamate co-treated with the compound] results in increased expression of PECR mRNA (PMID 19001666)
- [Sodium Glutamate co-treated with the compound] results in increased expression of PEMT mRNA (PMID 19001666)
- [the compound co-treated with Sodium Glutamate] results in increased expression of PGAM1 mRNA (PMID 22078008)
- [Sodium Glutamate co-treated with the compound] results in increased expression of PHKB mRNA (PMID 19001666)
- [the compound co-treated with Sodium Glutamate] results in increased expression of PHLPP2 mRNA (PMID 22078008)
- [Sodium Glutamate co-treated with the compound] results in increased expression of PLA2G2E mRNA (PMID 19001666)
- [Sodium Glutamate co-treated with the compound] results in decreased expression of PLAUR mRNA (PMID 19001666)
- [the compound co-treated with Sodium Glutamate] results in increased expression of PLBD1 mRNA (PMID 22078008)
- [Sodium Glutamate co-treated with the compound] results in increased expression of PMVK mRNA (PMID 19001666)
- [Sodium Glutamate co-treated with the compound] results in decreased expression of PPARGC1A mRNA (PMID 19001666)
- [the compound co-treated with Sodium Glutamate] results in increased expression of PPP3R1 mRNA (PMID 22078008)
- [the compound co-treated with Sodium Glutamate] results in increased expression of PRG4 mRNA (PMID 22078008)
- [the compound co-treated with Sodium Glutamate] results in increased expression of PSMC2 mRNA (PMID 22078008)
- [the compound co-treated with Sodium Glutamate] results in increased expression of PSMD14 mRNA (PMID 22078008)
- [the compound co-treated with Sodium Glutamate] results in increased expression of PSMD9 mRNA (PMID 22078008)
- [Sodium Glutamate co-treated with the compound] results in increased expression of PTGER3 mRNA (PMID 19001666)
- [Sodium Glutamate co-treated with the compound] results in increased expression of PXMP4 mRNA (PMID 19001666)
- [the compound co-treated with Sodium Glutamate] results in increased expression of RAPGEF6 mRNA (PMID 22078008)
- [the compound co-treated with Sodium Glutamate] results in increased expression of RBP4 protein (PMID 19001666)
- [the compound co-treated with Sodium Glutamate] results in increased expression of RCN1 mRNA (PMID 22078008)
- [the compound co-treated with Sodium Glutamate] results in increased expression of RCN3 mRNA (PMID 22078008)
- [the compound co-treated with Sodium Glutamate] results in increased expression of RIDA mRNA (PMID 22078008)
- [Sodium Glutamate co-treated with the compound] results in increased expression of ROMO1 mRNA (PMID 19001666)
- [the compound co-treated with Sodium Glutamate] results in increased expression of RPS27L mRNA (PMID 22078008)
- [the compound co-treated with Sodium Glutamate] results in increased expression of RRAS2 mRNA (PMID 22078008)
- [Sodium Glutamate co-treated with the compound] results in increased expression of SCARB1 mRNA (PMID 19001666)
- [Sodium Glutamate co-treated with the compound] affects the expression of SCD2 mRNA (PMID 19001666)
- [Sodium Glutamate co-treated with the compound] results in increased expression of SCD4 mRNA (PMID 19001666)
- [the compound co-treated with Sodium Glutamate] results in increased expression of SCD4 mRNA (PMID 22078008)
- [the compound co-treated with Sodium Glutamate] results in increased expression of SIK1 mRNA (PMID 22078008)
- [Sodium Glutamate co-treated with the compound] results in increased expression of SLC22A1 mRNA (PMID 19001666)
- [Sodium Glutamate co-treated with the compound] results in increased expression of SLC22A18 mRNA (PMID 19001666)
- [Sodium Glutamate co-treated with the compound] results in increased expression of SLC25A1 mRNA (PMID 19001666)
- [Sodium Glutamate co-treated with the compound] results in increased expression of SLC25A10 mRNA (PMID 19001666)
- [Sodium Glutamate co-treated with the compound] results in increased expression of SLC27A1 mRNA (PMID 19001666)
- [Sodium Glutamate co-treated with the compound] results in decreased expression of SLC2A1 mRNA (PMID 19001666)
- [Sodium Glutamate co-treated with the compound] results in increased expression of SLC2A12 mRNA (PMID 19001666)
- [Sodium Glutamate co-treated with the compound] results in increased expression of SLC2A8 mRNA (PMID 19001666)
- [the compound co-treated with Sodium Glutamate] results in increased expression of SLC35B1 mRNA (PMID 22078008)
- [Sodium Glutamate co-treated with the compound] results in increased expression of SLC36A2 mRNA (PMID 19001666)
- [Sodium Glutamate co-treated with the compound] results in decreased expression of SLC38A4 mRNA (PMID 19001666)
- [Sodium Glutamate co-treated with the compound] results in increased expression of SORL1 mRNA (PMID 19001666)
- [Sodium Glutamate co-treated with the compound] results in increased expression of SREBF1 mRNA (PMID 19001666)
- [the compound co-treated with Sodium Glutamate] results in decreased expression of STK26 mRNA (PMID 22078008)
- [the compound co-treated with Sodium Glutamate] results in increased expression of STK35 mRNA (PMID 22078008)
- [the compound co-treated with Sodium Glutamate] results in increased expression of TAF1A mRNA (PMID 22078008)
- [the compound co-treated with Sodium Glutamate] results in increased expression of TAL2 mRNA (PMID 22078008)
- [Sodium Glutamate co-treated with the compound] results in increased expression of TFR2 mRNA (PMID 19001666)
- [Sodium Glutamate co-treated with the compound] results in increased expression of TFRC mRNA (PMID 19001666)
- [the compound co-treated with Sodium Glutamate] results in increased expression of TIPRL mRNA (PMID 22078008)
- [the compound co-treated with Sodium Glutamate] results in increased expression of TMC6 mRNA (PMID 22078008)
- [the compound co-treated with Sodium Glutamate] results in increased expression of TMEM106A mRNA (PMID 22078008)
- [the compound co-treated with Sodium Glutamate] results in increased expression of TMEM69 mRNA (PMID 22078008)
- [Sodium Glutamate co-treated with the compound] results in decreased expression of TMPRSS2 mRNA (PMID 19001666)
- [Sodium Glutamate co-treated with the compound] results in increased expression of TOR3A mRNA (PMID 19001666)
- [the compound co-treated with Sodium Glutamate] results in increased expression of TPM4 mRNA (PMID 22078008)
- [the compound co-treated with Sodium Glutamate] results in increased expression of TSPAN6 mRNA (PMID 22078008)
- [the compound co-treated with Sodium Glutamate] results in increased expression of TTI2 mRNA (PMID 22078008)
- [the compound co-treated with Sodium Glutamate] results in increased expression of TXN1 mRNA (PMID 22078008)
- [the compound co-treated with Sodium Glutamate] results in increased expression of UCK2 mRNA (PMID 22078008)
- [the compound co-treated with Sodium Glutamate] results in increased expression of UROD mRNA (PMID 22078008)
- [Sodium Glutamate co-treated with the compound] results in decreased expression of USP54 mRNA (PMID 19001666)
- [the compound co-treated with Sodium Glutamate] results in increased expression of VCAN mRNA (PMID 22078008)
- [the compound co-treated with Sodium Glutamate] results in increased expression of WNK3 mRNA (PMID 22078008)
- [the compound co-treated with Sodium Glutamate] results in increased expression of YAF2 mRNA (PMID 22078008)
- [the compound co-treated with Sodium Glutamate] results in increased expression of ZFP97 mRNA (PMID 22078008)

Effects on cell and tissue processes:
- the compound results in increased adipose tissue development, in Viscera, Abdomen (PMID 19001666)
- the compound results in increased cholesterol biosynthetic process, in Serum (PMID 22078008)
- [the compound co-treated with Sodium Glutamate] results in increased lipid droplet formation, in Liver, Microvessels (PMID 19001666)
- the compound results in increased lipid droplet formation, in Liver (PMID 19001666)
- the compound results in increased triglyceride biosynthetic process, in Serum (PMID 22078008)
- the compound results in increased triglyceride biosynthetic process, in Liver (PMID 19001666)

Compound: Trans Fatty Acids (MeSH D044242)
